MNXR95085: 5-Hydroxykynurenamine decarboxy-lyase

Reaction: CO2 (MNXM13) + 5-hydroxykynurenamine (MNXM3508) = 5-hydroxy-L-kynurenine (MNXM166598) + H(+) (MNXM1)
Mass and charge balanced.
Compounds:
- CO2 (MNXM13; chebi:16526), CO2, charge 0, SMILES O=C=O
- 5-hydroxykynurenamine (MNXM3508; chebi:62214), C9H13N2O2, charge 1, SMILES NC1=C(C(=O)CC[NH3+])C=C(O)C=C1
- 5-hydroxy-L-kynurenine (MNXM166598; chebi:62624), C10H12N2O4, charge 0, SMILES NC1=CC=C(O)C=C1C(=O)C[C@H]([NH3+])C(=O)[O-]
- H(+) (MNXM1; mnx:PROTON), H, charge 1, SMILES [H+]
EC numbers: 4.1.1.28 (aromatic-L-amino-acid decarboxylase)

The same reaction in each source database:
- BiGG 5HXKYNDCL (5-Hydroxykynurenamine decarboxy-lyase): CO2 CO2 + 5-Hydroxykynurenamine = H+ + 5-Hydroxykynurenine
- KEGG R04909 (5-hydroxykynurenamine decarboxy-lyase): 5-Hydroxykynurenamine + CO2 <=> 5-Hydroxykynurenine
- Rhea 31219: 5-hydroxykynurenamine + CO2 = 5-hydroxy-L-kynurenine + H(+)
- ModelSEED rxn03360 (5-Hydroxykynurenamine decarboxy-lyase; R04909): CO2 + 5-Hydroxykynurenamine = H+ + 5-Hydroxykynurenine
- VMH 5HXKYNDCL: h + 5-hydroxykynurenine => Carbon dioxide + 5-Hydroxykynurenamine
